Arachidonate metabolism in Canis lupus familiaris (Dog) (Canis familiaris)

Class: Lipid metabolism

Member: Cytochrome P450 1A2, gene CYP1A2, UniProt P56592, EC 1.14.14.1, 4.2.1.152
  an organic molecule + reduced [NADPH--hemoprotein reductase] + O2 => an alcohol + oxidized [NADPH--hemoprotein reductase] + H2O + H(+) [RHEA:17149]
  17beta-estradiol + reduced [NADPH--hemoprotein reductase] + O2 => 2-hydroxy-17beta-estradiol + oxidized [NADPH--hemoprotein reductase] + H2O + H(+) [RHEA:47212]
  17beta-estradiol + reduced [NADPH--hemoprotein reductase] + O2 => 4-hydroxy-17beta-estradiol + oxidized [NADPH--hemoprotein reductase] + H2O + H(+) [RHEA:47280]
  estrone + reduced [NADPH--hemoprotein reductase] + O2 => 2-hydroxyestrone + oxidized [NADPH--hemoprotein reductase] + H2O + H(+) [RHEA:47208]
  estrone + reduced [NADPH--hemoprotein reductase] + O2 => 4-hydroxyestrone + oxidized [NADPH--hemoprotein reductase] + H2O + H(+) [RHEA:47292]
  cholesterol + reduced [NADPH--hemoprotein reductase] + O2 => 25-hydroxycholesterol + oxidized [NADPH--hemoprotein reductase] + H2O + H(+) [RHEA:50256]
  all-trans-retinol + reduced [NADPH--hemoprotein reductase] + O2 => all-trans-retinal + oxidized [NADPH--hemoprotein reductase] + 2 H2O + H(+) [RHEA:42092]
  all-trans-retinal + reduced [NADPH--hemoprotein reductase] + O2 => all-trans-retinoate + oxidized [NADPH--hemoprotein reductase] + H2O + 2 H(+) [RHEA:42088]
  (5Z,8Z,11Z,14Z)-eicosatetraenoate + reduced [NADPH--hemoprotein reductase] + O2 => (14R,15S)-epoxy-(5Z,8Z,11Z)-eicosatrienoate + oxidized [NADPH--hemoprotein reductase] + H2O + H(+) [RHEA:49860]
  (5Z,8Z,11Z,14Z)-eicosatetraenoate + reduced [NADPH--hemoprotein reductase] + O2 => (14S,15R)-epoxy-(5Z,8Z,11Z)-eicosatrienoate + oxidized [NADPH--hemoprotein reductase] + H2O + H(+) [RHEA:49856]
  (5Z,8Z,11Z,14Z,17Z)-eicosapentaenoate + reduced [NADPH--hemoprotein reductase] + O2 => (17R,18S)-epoxy-(5Z,8Z,11Z,14Z)-eicosatetraenoate + oxidized [NADPH--hemoprotein reductase] + H2O + H(+) [RHEA:39779]
  (4Z,7Z,10Z,13Z,16Z,19Z)-docosahexaenoate + reduced [NADPH--hemoprotein reductase] + O2 => (19R,20S)-epoxy-(4Z,7Z,10Z,13Z,16Z)-docosapentaenoate + oxidized [NADPH--hemoprotein reductase] + H2O + H(+) [RHEA:52120]
  (5S)-hydroperoxy-(6E,8Z,11Z,14Z)-eicosatetraenoate => 5-oxo-(6E,8Z,11Z,14Z)-eicosatetraenoate + H2O [RHEA:48632]
  (12S)-hydroperoxy-(5Z,8Z,10E,14Z)-eicosatetraenoate => 12-oxo-(5Z,8Z,10E,14Z)-eicosatetraenoate + H2O [RHEA:37947]
  (15S)-hydroperoxy-(5Z,8Z,11Z,13E)-eicosatetraenoate => 15-oxo-(5Z,8Z,11Z,13E)-eicosatetraenoate + H2O [RHEA:48636]
  (13S)-hydroperoxy-(9Z,11E)-octadecadienoate => 13-oxo-(9Z,11E)-octadecadienoate + H2O [RHEA:48716]
  (5Z,8Z,11Z,14Z)-eicosatetraenoate + reduced [NADPH--hemoprotein reductase] + O2 => 13-hydroxy-(5Z,8Z,11Z,14Z)-eicosatetraenoate + oxidized [NADPH--hemoprotein reductase] + H2O + H(+) [RHEA:52292]
  (5Z,8Z,11Z,14Z)-eicosatetraenoate + reduced [NADPH--hemoprotein reductase] + O2 => 19-hydroxy-(5Z,8Z,11Z,14Z)-eicosatetraenoate + oxidized [NADPH--hemoprotein reductase] + H2O + H(+) [RHEA:39759]
  (9Z,12Z)-octadecadienoate + reduced [NADPH--hemoprotein reductase] + O2 => 11-hydroxy-(9Z,12Z)-octadecadienoate + oxidized [NADPH--hemoprotein reductase] + H2O + H(+) [RHEA:52284]
  Cofactors: heme
  Location: Endoplasmic reticulum membrane; Peripheral membrane protein. Microsome membrane; Peripheral membrane protein
  Evidence for the pathway: by similarity
